DPYSL5 (Homo sapiens): relations recorded in HumanCyc
The pairs below are inferred automatically from reactions and complexes. Any citations are for those, not for the pair itself.

DPYSL5 controls consumption of hydantoin.
DPYSL5 controls production of N-carbamoylglycine.